hsa-miR-4766-3p
Homo sapiens, miRTarBase

Content: experimentally tested microRNA to target interactions; genes are those of the organism named

Weak evidence from HITS-CLIP, PMID 19536157 (1):
RPS24

Weak evidence from HITS-CLIP, PMID 23313552 (2):
- BAHD1 (bromo adjacent homology domain containing 1)
- MGLL (monoglyceride lipase)

Weak evidence from HITS-CLIP, PMID 23824327 (5):
- ABLIM1 (actin binding LIM protein 1)
- ACSBG1 (acyl-CoA synthetase bubblegum family member 1)
- GAN (gigaxonin)
- RBBP4 (RB binding protein 4, chromatin remodeling factor)
- NRIP1 (nuclear receptor interacting protein 1)

Weak evidence from HITS-CLIP, PMID 24906430 (1):
KCNIP3

Weak evidence from HITS-CLIP, PMID 28735896 (1):
PTPRT

Weak evidence from PAR-CLIP, PMID 21572407 (8):
DHCR7, LCLAT1, NFATC2IP, PDZD8, SCD, SLC5A3, USP46, VKORC1L1

Weak evidence from PAR-CLIP, PMID 22012620 (1):
DDAH1

Weak evidence from PAR-CLIP, PMID 23446348 (5):
PPP2CA, GRPEL2, MCM7, SETBP1, IL6ST

Weak evidence from PAR-CLIP, PMID 23592263 (8):
C5orf24, CPEB2, EOGT, FIGN, HMGB2, RGMB, SMAD5, SPATA2

Weak evidence from PAR-CLIP, PMID 24398324 (2):
- AGO2 (argonaute RISC catalytic component 2)
- MAP7 (microtubule associated protein 7)

Weak evidence from PAR-CLIP, PMID 26701625 (2):
- C22orf39 (chromosome 22 open reading frame 39)
- SESN1 (sestrin 1)

Weak evidence from PAR-CLIP, PMID 27292025 (2):
- CLASP1 (cytoplasmic linker associated protein 1)
- DCAF12 (DDB1 and CUL4 associated factor 12)
